A KEGG ortholog group

[Reactions catalysed]
  AMP + H2O <=> Adenosine + Orthophosphate (R00183)
  CMP + H2O <=> Cytidine + Orthophosphate (R00511)
  UMP + H2O <=> Uridine + Orthophosphate (R00963)
  IMP + H2O <=> Inosine + Orthophosphate (R01126)
  GMP + H2O <=> Guanosine + Orthophosphate (R01227)
  3'-AMP + H2O <=> Adenosine + Orthophosphate (R01562)
  dTMP + H2O <=> Thymidine + Orthophosphate (R01569)
  dCMP + H2O <=> Deoxycytidine + Orthophosphate (R01664)
  3'-UMP + H2O <=> Uridine + Orthophosphate (R01877)
  dGMP + H2O <=> Deoxyguanosine + Orthophosphate (R01968)
  dAMP + H2O <=> Deoxyadenosine + Orthophosphate (R02088)
  dUMP + H2O <=> Deoxyuridine + Orthophosphate (R02102)
  Guanosine 3'-phosphate + H2O <=> Guanosine + Orthophosphate (R02148)
  Nicotinamide D-ribonucleotide + H2O <=> Nicotinamide-beta-riboside + Orthophosphate (R02323)
  3'-CMP + H2O <=> Cytidine + Orthophosphate (R02370)
  Xanthosine 5'-phosphate + H2O <=> Xanthosine + Orthophosphate (R02719)
  Nicotinate D-ribonucleotide + H2O <=> Nicotinate D-ribonucleoside + Orthophosphate (R03346)
  2',3'-Cyclic AMP + H2O <=> 3'-AMP (R03537)
  2',3'-Cyclic UMP + H2O <=> 3'-UMP (R03538)
  2',3'-Cyclic CMP + H2O <=> 3'-CMP (R03929)
  2',3'-Cyclic GMP + H2O <=> Guanosine 3'-phosphate (R05135)
  2'-Deoxyinosine 5'-phosphate + H2O <=> Deoxyinosine + Orthophosphate (R12958)

[Pathways]
  Purine metabolism (map00230)
  Pyrimidine metabolism (map00240)
  Nicotinate and nicotinamide metabolism (map00760)
  Metabolic pathways (map01100)
  Biosynthesis of secondary metabolites (map01110)
  Nucleotide metabolism (map01232)

[Modules]
  Adenine ribonucleotide degradation, AMP => Urate (M00958)
  Guanine ribonucleotide degradation, GMP => Urate (M00959)

[Functional classification]
  Enzymes > 3. Hydrolases > 3.1  Acting on ester bonds > 3.1.3  Phosphoric-monoester hydrolases > 3.1.3.5  5'-nucleotidase
  Enzymes > 3. Hydrolases > 3.1  Acting on ester bonds > 3.1.3  Phosphoric-monoester hydrolases > 3.1.3.6  3'-nucleotidase
  Enzymes > 3. Hydrolases > 3.1  Acting on ester bonds > 3.1.4  Phosphoric-diester hydrolases > 3.1.4.16  2',3'-cyclic-nucleotide 2'-phosphodiesterase

Name of this ortholog: 2',3'-cyclic-nucleotide 2'-phosphodiesterase / 3'-nucleotidase / 5'-nucleotidase
KEGG ortholog K08693
Symbol: yfkN
EC: 3.1.4.16, 3.1.3.6, 3.1.3.5

[Genes in model organisms]
  Bacillus subtilis subsp. subtilis 168: yfkN

[Cross-references]
  COG: COG0737
  GO: 0008663 0008254 0008253

[References]
  Chambert R et al. Purification and characterization of YfkN, a trifunctional nucleotide phosphoesterase secreted by Bacillus subtilis. J Biochem 134:655-60 (2003) doi:10.1093/jb/mvg189
